CASP4 (caspase 4, apoptosis-related cysteine peptidase)
Signalling relations curated in SPIKE. Organism: Homo sapiens.

Member of: caspases, inflammatory (family)
Interacts with: EIF2S3 (Y2H) [PMID 17145710, 17353931]; DCTN1 (Y2H) [PMID 17145710]; SMC4 (Y2H) [PMID 17145710]; SSR4 (Y2H) [PMID 17145710]; SLC25A1 (Y2H) [PMID 17145710]; SNRPA1 (Y2H) [PMID 17145710]; SMC3 (IP) [PMID 17353931]; UFL1 (Y2H) [PMID 17145710, 17353931]; MTHFD1L (Y2H) [PMID 17145710, 17353931]; SRPRB (Y2H) [PMID 17145710, 17353931]; MYCBPAP (IP) [PMID 17353931]; LSM10 (Y2H) [PMID 17145710]; MSH6 (Y2H) [PMID 17145710, 17353931]; GSN (Y2H) [PMID 17145710, 17353931]; CTNNBIP1 (Y2H) [PMID 17145710, 17353931]; SMC1A (IP) [PMID 17353931]; USP9X (IP) [PMID 17353931]; PSMB1 (Y2H) [PMID 17145710, 17353931]; CDK2 (Y2H) [PMID 17145710, 17353931]; TMEM147 (Y2H) [PMID 17145710]; HIGD1A (Y2H) [PMID 17145710, 17353931]; DNAAF5 (Y2H) [PMID 17145710, 17353931]; HACD3 (Y2H) [PMID 17145710]; CCDC59 (Y2H) [PMID 17145710]; SLC25A22 (Y2H) [PMID 17145710, 17353931]
Interacts with: SNRNP200 (Y2H) [PMID 17145710]; UMPS (Y2H) [PMID 17145710]; VDAC1 (Y2H) [PMID 17145710]; VDAC3 (Y2H) [PMID 17145710, 17353931]; COPE (Y2H) [PMID 17145710]; MDN1 (Y2H) [PMID 17145710]; PSMD6 (Y2H) [PMID 17145710]; NUP93 (Y2H) [PMID 17145710, 17353931]; SMC2 (IP) [PMID 17353931]; GCN1 (IP) [PMID 17353931]